ATP1A4 (Homo sapiens): relations recorded in HumanCyc
Pathway Commons derived these pairs by rule from the database's reactions. Any PMIDs belong to those reactions, and may not test the pair.

ATP1A4 catalyses a step that follows the step catalysed by HCN1 [PMID 2430951, 2477373, 2559024, 2838329, 8798450, 8918259 and 64 more]; HCN2 [PMID 2430951, 2477373, 2559024, 2838329, 8798450, 8918259 and 64 more]; HCN3 [PMID 2430951, 2477373, 2559024, 2838329, 8798450, 8918259 and 64 more]; HCN4 [PMID 2430951, 2477373, 2559024, 2838329, 8798450, 8918259 and 64 more]; KCNA7 [PMID 2430951, 2477373, 2559024, 2838329, 8798450, 8918259 and 64 more]; KCNAB2 [PMID 2430951, 2477373, 2559024, 2838329, 8798450, 8918259 and 64 more]; KCND1 [PMID 2430951, 2477373, 2559024, 2838329, 8798450, 8918259 and 64 more]; KCNH2 [PMID 2430951, 2477373, 2559024, 2838329, 8798450, 8918259 and 64 more]; KCNH4 [PMID 2430951, 2477373, 2559024, 2838329, 8798450, 8918259 and 64 more]; KCNK10 [PMID 2430951, 2477373, 2559024, 2838329, 8798450, 8918259 and 64 more]; KCNK16 [PMID 2430951, 2477373, 2559024, 2838329, 8798450, 8918259 and 64 more]; KCNK2 [PMID 2430951, 2477373, 2559024, 2838329, 8798450, 8918259 and 64 more]; KCNK6 [PMID 2430951, 2477373, 2559024, 2838329, 8798450, 8918259 and 64 more]; KCNN2 [PMID 2430951, 2477373, 2559024, 2838329, 8798450, 8918259 and 64 more]; KCNN4 [PMID 2430951, 2477373, 2559024, 2838329, 8798450, 8918259 and 64 more]; KCNQ1 [PMID 2430951, 2477373, 2559024, 2838329, 8798450, 8918259 and 64 more]; KCNQ2 [PMID 2430951, 2477373, 2559024, 2838329, 8798450, 8918259 and 64 more]; MFSD4B [PMID 1415574, 2430951, 2477373, 2559024, 2838329, 8798450 and 14 more]; NALCN [PMID 1309946, 1325650, 2430951, 2477373, 2559024, 2838329 and 51 more]; SCLT1; SCN10A [PMID 1309946, 1325650, 2430951, 2477373, 2559024, 2838329 and 51 more]; SCN11A [PMID 1309946, 1325650, 2430951, 2477373, 2559024, 2838329 and 51 more]; SCN1A [PMID 1309946, 1325650, 2430951, 2477373, 2559024, 2838329 and 51 more]; SCN1B [PMID 1309946, 1325650, 2430951, 2477373, 2559024, 2838329 and 51 more]; SCN2A [PMID 1309946, 1325650, 2430951, 2477373, 2559024, 2838329 and 51 more].
ATP1A4 catalyses a step that follows the step catalysed by SCN2B [PMID 1309946, 1325650, 2430951, 2477373, 2559024, 2838329 and 51 more]; SCN3A [PMID 1309946, 1325650, 2430951, 2477373, 2559024, 2838329 and 51 more]; SCN3B [PMID 1309946, 1325650, 2430951, 2477373, 2559024, 2838329 and 51 more]; SCN4A [PMID 1309946, 1325650, 2430951, 2477373, 2559024, 2838329 and 51 more]; SCN4B [PMID 1309946, 1325650, 2430951, 2477373, 2559024, 2838329 and 51 more]; SCN5A [PMID 1309946, 1325650, 2430951, 2477373, 2559024, 2838329 and 51 more]; SCN7A [PMID 1309946, 1325650, 2430951, 2477373, 2559024, 2838329 and 51 more]; SCN9A [PMID 1309946, 1325650, 2430951, 2477373, 2559024, 2838329 and 51 more]; SCNN1A [PMID 1309946, 1325650, 2430951, 2477373, 2559024, 2838329 and 51 more]; SCNN1B [PMID 1309946, 1325650, 2430951, 2477373, 2559024, 2838329 and 51 more]; SCNN1D [PMID 1309946, 1325650, 2430951, 2477373, 2559024, 2838329 and 51 more]; SCNN1G [PMID 1309946, 1325650, 2430951, 2477373, 2559024, 2838329 and 51 more]; SLC10A1 [PMID 2430951, 2477373, 2559024, 2838329, 8132774, 8798450 and 11 more]; SLC17A1 [PMID 2078500, 2430951, 2477373, 2559024, 2838329, 8288239 and 26 more]; SLC17A2 [PMID 8815811, 8833915, 9159180, 10456317, 12750889, 12759754 and 1 more]; SLC17A3 [PMID 8815811, 8833915, 9159180, 10456317, 12750889, 12759754 and 1 more]; SLC1A1 [PMID 2430951, 2477373, 2559024, 2838329, 7521911, 7791878 and 19 more]; SLC1A2 [PMID 2430951, 2477373, 2559024, 2838329, 7521911, 7791878 and 18 more]; SLC1A3 [PMID 2430951, 2477373, 2559024, 2838329, 7521911, 7791878 and 14 more]; SLC1A4 [PMID 8833915, 9159180, 10456317, 11824937, 14502423, 14530974]; SLC1A5 [PMID 8702519, 8833915, 9159180, 10456317, 14530974]; SLC1A6 [PMID 2430951, 2477373, 2559024, 2838329, 7521911, 7791878 and 18 more]; SLC20A1 [PMID 2078500, 2430951, 2477373, 2559024, 2838329, 8041748 and 28 more]; SLC20A2 [PMID 2078500, 2430951, 2477373, 2559024, 2838329, 8288239 and 21 more]; SLC23A1 [PMID 2430951, 2477373, 2559024, 2838329, 8798450, 8833915 and 18 more].
ATP1A4 catalyses a step that follows the step catalysed by SLC23A2 [PMID 2430951, 2477373, 2559024, 2838329, 8798450, 8918259 and 11 more]; SLC24A1 [PMID 2430951, 2477373, 2559024, 2838329, 8798450, 8918259 and 14 more]; SLC28A2 [PMID 2430951, 2477373, 2559024, 2838329, 8798450, 8833915 and 21 more]; SLC34A1 [PMID 2078500, 2430951, 2477373, 2559024, 2838329, 8288239 and 19 more]; SLC34A2 [PMID 2078500, 2430951, 2477373, 2559024, 2838329, 8288239 and 29 more]; SLC34A3 [PMID 2078500, 2430951, 2477373, 2559024, 2838329, 8288239 and 26 more]; SLC38A1 [PMID 1348489, 1376926, 2430951, 2477373, 2559024, 2838329 and 25 more]; SLC38A2 [PMID 1348489, 2430951, 2477373, 2559024, 2838329, 7534987 and 25 more]; SLC38A5 [PMID 2430951, 2477373, 2559024, 2838329, 8798450, 8833915 and 14 more]; SLC44A1; SLC4A10 [PMID 2430951, 2477373, 2559024, 2838329, 8798450, 8833915 and 13 more]; SLC4A11; SLC4A5 [PMID 11788353]; SLC4A8 [PMID 2430951, 2477373, 2559024, 2838329, 8798450, 8833915 and 14 more]; SLC5A1 [PMID 1372904, 1415574, 2430951, 2477373, 2490366, 2559024 and 35 more]; SLC5A10 [PMID 1372904, 1415574, 2430951, 2477373, 2559024, 2838329 and 20 more]; SLC5A11 [PMID 1372904, 2430951, 2477373, 2559024, 2838329, 7537337 and 19 more]; SLC5A2 [PMID 1372904, 1415574, 2430951, 2477373, 2559024, 2838329 and 24 more]; SLC5A3 [PMID 1372904, 1415574, 2430951, 2477373, 2490366, 2559024 and 30 more]; SLC5A4 [PMID 1415574, 2430951, 2477373, 2559024, 2838329, 8798450 and 14 more]; SLC5A5 [PMID 1372904, 2430951, 2477373, 2490366, 2559024, 2838329 and 25 more]; SLC5A7 [PMID 2430951, 2477373, 2559024, 2838329, 8798450, 8833915 and 13 more]; SLC5A9 [PMID 1372904, 1415574, 2430951, 2477373, 2559024, 2838329 and 24 more]; SLC6A1 [PMID 2387399, 2430951, 2477373, 2559024, 2838329, 7874447 and 15 more]; SLC6A11 [PMID 2387399, 2430951, 2477373, 2559024, 2838329, 7874447 and 17 more].
ATP1A4 catalyses a step that follows the step catalysed by SLC6A12 [PMID 2430951, 2477373, 2559024, 2838329, 7589472, 7945388 and 15 more]; SLC6A13 [PMID 2387399, 2430951, 2477373, 2559024, 2838329, 7874447 and 15 more]; SLC6A18 [PMID 19478081]; SLC6A2 [PMID 2008212, 2430951, 2477373, 2559024, 2838329, 8798450 and 13 more]; SLC6A3 [PMID 2430951, 2477373, 2559024, 2838329, 8798450, 8833915 and 12 more]; SLC6A4 [PMID 2430951, 2477373, 2559024, 2838329, 7681602, 8798450 and 14 more]; SLC6A5 [PMID 2430951, 2477373, 2559024, 2838329, 8183239, 8798450 and 14 more]; SLC6A6 [PMID 1324004, 2206910, 2430951, 2477373, 2559024, 2838329 and 18 more]; SLC6A7 [PMID 2430951, 2477373, 2559024, 2838329, 7651355, 7945388 and 14 more]; SLC6A8 [PMID 2430951, 2477373, 2559024, 2838329, 7945388, 7953292 and 14 more]; SLC6A9 [PMID 2430951, 2477373, 2559024, 2838329, 8183239, 8798450 and 10 more]; SLC8A3 [PMID 1374913, 2430951, 2477373, 2559024, 2838329, 8021246 and 12 more]; SLC9A1 [PMID 2430951, 2477373, 2536298, 2559024, 2581505, 2838329 and 20 more]; SLC9A2 [PMID 2430951, 2477373, 2536298, 2559024, 2581505, 2838329 and 20 more]; SLC9A3 [PMID 2430951, 2477373, 2536298, 2559024, 2581505, 2838329 and 20 more]; SLC9A4 [PMID 2430951, 2477373, 2536298, 2559024, 2581505, 2838329 and 20 more]; SLC9A5 [PMID 2430951, 2477373, 2536298, 2559024, 2838329, 7631746 and 12 more]; SLC9A6; SLC9A7 [PMID 8833915, 9159180, 10456317, 11279194, 15522866]; SLC9A8 [PMID 8833915, 9159180, 10456317, 11279194, 15522866]; SLC9A9; SLC9C1; SLC9C2 [PMID 2430951, 2477373, 2536298, 2559024, 2838329, 7631746 and 12 more].
ATP1A4 catalyses a step that precedes the step catalysed by HCN1 [PMID 2430951, 2477373, 2559024, 2838329, 8798450, 8918259 and 64 more]; HCN2 [PMID 2430951, 2477373, 2559024, 2838329, 8798450, 8918259 and 64 more]; HCN3 [PMID 2430951, 2477373, 2559024, 2838329, 8798450, 8918259 and 64 more]; HCN4 [PMID 2430951, 2477373, 2559024, 2838329, 8798450, 8918259 and 64 more]; KCNA7 [PMID 2430951, 2477373, 2559024, 2838329, 8798450, 8918259 and 64 more]; KCNAB2 [PMID 2430951, 2477373, 2559024, 2838329, 8798450, 8918259 and 64 more]; KCND1 [PMID 2430951, 2477373, 2559024, 2838329, 8798450, 8918259 and 64 more]; KCNH2 [PMID 2430951, 2477373, 2559024, 2838329, 8798450, 8918259 and 64 more]; KCNH4 [PMID 2430951, 2477373, 2559024, 2838329, 8798450, 8918259 and 64 more]; KCNK10 [PMID 2430951, 2477373, 2559024, 2838329, 8798450, 8918259 and 64 more]; KCNK16 [PMID 2430951, 2477373, 2559024, 2838329, 8798450, 8918259 and 64 more]; KCNK2 [PMID 2430951, 2477373, 2559024, 2838329, 8798450, 8918259 and 64 more]; KCNK6 [PMID 2430951, 2477373, 2559024, 2838329, 8798450, 8918259 and 64 more]; KCNN2 [PMID 2430951, 2477373, 2559024, 2838329, 8798450, 8918259 and 64 more]; KCNN4 [PMID 2430951, 2477373, 2559024, 2838329, 8798450, 8918259 and 64 more]; KCNQ1 [PMID 2430951, 2477373, 2559024, 2838329, 8798450, 8918259 and 64 more]; KCNQ2 [PMID 2430951, 2477373, 2559024, 2838329, 8798450, 8918259 and 64 more]; MFSD4B [PMID 1415574, 2430951, 2477373, 2559024, 2838329, 8798450 and 14 more]; NALCN [PMID 1309946, 1325650, 2430951, 2477373, 2559024, 2838329 and 51 more]; SCLT1; SCN10A [PMID 1309946, 1325650, 2430951, 2477373, 2559024, 2838329 and 51 more]; SCN11A [PMID 1309946, 1325650, 2430951, 2477373, 2559024, 2838329 and 51 more]; SCN1A [PMID 1309946, 1325650, 2430951, 2477373, 2559024, 2838329 and 51 more]; SCN1B [PMID 1309946, 1325650, 2430951, 2477373, 2559024, 2838329 and 51 more]; SCN2A [PMID 1309946, 1325650, 2430951, 2477373, 2559024, 2838329 and 51 more].
ATP1A4 catalyses a step that precedes the step catalysed by SCN2B [PMID 1309946, 1325650, 2430951, 2477373, 2559024, 2838329 and 51 more]; SCN3A [PMID 1309946, 1325650, 2430951, 2477373, 2559024, 2838329 and 51 more]; SCN3B [PMID 1309946, 1325650, 2430951, 2477373, 2559024, 2838329 and 51 more]; SCN4A [PMID 1309946, 1325650, 2430951, 2477373, 2559024, 2838329 and 51 more]; SCN4B [PMID 1309946, 1325650, 2430951, 2477373, 2559024, 2838329 and 51 more]; SCN5A [PMID 1309946, 1325650, 2430951, 2477373, 2559024, 2838329 and 51 more]; SCN7A [PMID 1309946, 1325650, 2430951, 2477373, 2559024, 2838329 and 51 more]; SCN9A [PMID 1309946, 1325650, 2430951, 2477373, 2559024, 2838329 and 51 more]; SCNN1A [PMID 1309946, 1325650, 2430951, 2477373, 2559024, 2838329 and 51 more]; SCNN1B [PMID 1309946, 1325650, 2430951, 2477373, 2559024, 2838329 and 51 more]; SCNN1D [PMID 1309946, 1325650, 2430951, 2477373, 2559024, 2838329 and 51 more]; SCNN1G [PMID 1309946, 1325650, 2430951, 2477373, 2559024, 2838329 and 51 more]; SLC10A1 [PMID 2430951, 2477373, 2559024, 2838329, 8132774, 8798450 and 11 more]; SLC17A1 [PMID 2078500, 2430951, 2477373, 2559024, 2838329, 8288239 and 26 more]; SLC17A2 [PMID 8815811, 8833915, 9159180, 10456317, 12750889, 12759754 and 1 more]; SLC17A3 [PMID 8815811, 8833915, 9159180, 10456317, 12750889, 12759754 and 1 more]; SLC1A1 [PMID 2430951, 2477373, 2559024, 2838329, 7521911, 7791878 and 22 more]; SLC1A2 [PMID 2430951, 2477373, 2559024, 2838329, 7521911, 7791878 and 18 more]; SLC1A3 [PMID 2430951, 2477373, 2559024, 2838329, 7521911, 7791878 and 15 more]; SLC1A4 [PMID 8833915, 9159180, 10456317, 11824937, 14502423, 14530974]; SLC1A5 [PMID 8702519, 8833915, 9159180, 10456317, 14530974]; SLC1A6 [PMID 2430951, 2477373, 2559024, 2838329, 7521911, 7791878 and 18 more]; SLC20A1 [PMID 2078500, 2430951, 2477373, 2559024, 2838329, 8041748 and 28 more]; SLC20A2 [PMID 2078500, 2430951, 2477373, 2559024, 2838329, 8288239 and 23 more]; SLC23A1 [PMID 2430951, 2477373, 2559024, 2838329, 8798450, 8833915 and 18 more].
ATP1A4 catalyses a step that precedes the step catalysed by SLC23A2 [PMID 2430951, 2477373, 2559024, 2838329, 8798450, 8918259 and 11 more]; SLC24A1 [PMID 2430951, 2477373, 2559024, 2838329, 8798450, 8918259 and 14 more]; SLC28A2 [PMID 2430951, 2477373, 2559024, 2838329, 8798450, 8833915 and 21 more]; SLC34A1 [PMID 2078500, 2430951, 2477373, 2559024, 2838329, 8288239 and 19 more]; SLC34A2 [PMID 2078500, 2430951, 2477373, 2559024, 2838329, 8288239 and 32 more]; SLC34A3 [PMID 2078500, 2430951, 2477373, 2559024, 2838329, 8288239 and 28 more]; SLC38A1 [PMID 1348489, 1376926, 2430951, 2477373, 2559024, 2838329 and 25 more]; SLC38A2 [PMID 1348489, 2430951, 2477373, 2559024, 2838329, 7534987 and 25 more]; SLC38A5 [PMID 2430951, 2477373, 2559024, 2838329, 8798450, 8833915 and 14 more]; SLC44A1; SLC4A10 [PMID 2430951, 2477373, 2559024, 2838329, 8798450, 8833915 and 13 more]; SLC4A11; SLC4A5 [PMID 11788353]; SLC4A8 [PMID 2430951, 2477373, 2559024, 2838329, 8798450, 8833915 and 14 more]; SLC5A1 [PMID 1372904, 1415574, 2430951, 2477373, 2490366, 2559024 and 37 more]; SLC5A10 [PMID 1372904, 1415574, 2430951, 2477373, 2559024, 2838329 and 20 more]; SLC5A11 [PMID 1372904, 2430951, 2477373, 2559024, 2838329, 7537337 and 19 more]; SLC5A2 [PMID 1372904, 1415574, 2430951, 2477373, 2559024, 2838329 and 25 more]; SLC5A3 [PMID 1372904, 1415574, 2430951, 2477373, 2490366, 2559024 and 30 more]; SLC5A4 [PMID 1415574, 2430951, 2477373, 2559024, 2838329, 8798450 and 14 more]; SLC5A5 [PMID 1372904, 2430951, 2477373, 2490366, 2559024, 2838329 and 28 more]; SLC5A7 [PMID 2430951, 2477373, 2559024, 2838329, 8798450, 8833915 and 14 more]; SLC5A9 [PMID 1372904, 1415574, 2430951, 2477373, 2559024, 2838329 and 24 more]; SLC6A1 [PMID 2387399, 2430951, 2477373, 2559024, 2838329, 7874447 and 15 more]; SLC6A11 [PMID 2387399, 2430951, 2477373, 2559024, 2838329, 7874447 and 17 more].
ATP1A4 catalyses a step that precedes the step catalysed by SLC6A12 [PMID 2430951, 2477373, 2559024, 2838329, 7589472, 7945388 and 15 more]; SLC6A13 [PMID 2387399, 2430951, 2477373, 2559024, 2838329, 7874447 and 15 more]; SLC6A18 [PMID 19478081]; SLC6A2 [PMID 2008212, 2430951, 2477373, 2559024, 2838329, 8798450 and 14 more]; SLC6A3 [PMID 2430951, 2477373, 2559024, 2838329, 8798450, 8833915 and 14 more]; SLC6A4 [PMID 2430951, 2477373, 2559024, 2838329, 7681602, 8798450 and 14 more]; SLC6A5 [PMID 2430951, 2477373, 2559024, 2838329, 8183239, 8798450 and 15 more]; SLC6A6 [PMID 1324004, 2206910, 2430951, 2477373, 2559024, 2838329 and 18 more]; SLC6A7 [PMID 2430951, 2477373, 2559024, 2838329, 7651355, 7945388 and 14 more]; SLC6A8 [PMID 2430951, 2477373, 2559024, 2838329, 7945388, 7953292 and 14 more]; SLC6A9 [PMID 2430951, 2477373, 2559024, 2838329, 8183239, 8798450 and 10 more]; SLC8A3 [PMID 1374913, 2430951, 2477373, 2559024, 2838329, 8021246 and 12 more]; SLC9A1 [PMID 2430951, 2477373, 2536298, 2559024, 2581505, 2838329 and 20 more]; SLC9A2 [PMID 2430951, 2477373, 2536298, 2559024, 2581505, 2838329 and 20 more]; SLC9A3 [PMID 2430951, 2477373, 2536298, 2559024, 2581505, 2838329 and 20 more]; SLC9A4 [PMID 2430951, 2477373, 2536298, 2559024, 2581505, 2838329 and 20 more]; SLC9A5 [PMID 2430951, 2477373, 2536298, 2559024, 2838329, 7631746 and 12 more]; SLC9A6; SLC9A7 [PMID 8833915, 9159180, 10456317, 11279194, 15522866]; SLC9A8 [PMID 8833915, 9159180, 10456317, 11279194, 15522866]; SLC9A9; SLC9C1 [PMID 2430951, 2477373, 2559024, 2838329, 8798450, 8918259 and 8 more]; SLC9C2 [PMID 2430951, 2477373, 2536298, 2559024, 2838329, 7631746 and 12 more].
ATP1A4 controls transport of the chemical potassium(1+) [PMID 2430951, 2477373, 2559024, 2838329, 8798450, 8833915 and 10 more]; sodium(1+) [PMID 2430951, 2477373, 2559024, 2838329, 8798450, 8918259 and 7 more].